Protein complexes predicted from mass spectrometry experiments, hu.MAP 3.0, confidence level 6 of 6 (1 is the highest)
Organism: Homo sapiens

Complex 13563.1: PIP5K1B, ECD, SMYD4, NCDN, ZNHIT2
Complex 13564.1: STX10, IL32, PTPRCAP
Complex 13565.1: RIPOR3, SRPK3
Complex 13566.1: ZNF320, ZNF316, ZNF724, ZNF195, TRIM24, ZNF253, ZNF324, ZNF44, ZNF708, ZNF8, ZNF136, ZNF445, ZNF92, TRIM28, ZNF211, ZNF460, ZNF273, ZNF77, ZNF284, ZNF791, ZNF528, ZNF718, ZNF311, ZNF324B, ZNF813, ZNF620, ZNF621, ZNF765, ZNF627, ZNF595, ZNF100, ZNF480, ZNF669, VWCE, ZNF764, ZNF333, GJD4, ZNF714, ZNF747, ZNF416, SMARCAD1, ZNF696, ZNF430, ZNF408, TRIM39, ZNF302, RBAK, ZNF624, ZNF391, ZNF223, TRIM33
Complex 13567.1: RBM25, SFSWAP, PRPF38B, JMJD6, PRPF38A, CKAP2, PHRF1, PUF60, DDX41, TPX2
Complex 13568.1: AKAP6, CST9, PCP2
Complex 13569.1: GTF2E1, FCGRT, B2M, A4GALT
Complex 13570.1: GJC1, ADGRF3, GJA3
Complex 13571.1: LRCH4, LRCH2, ISM2, DOCK8, AUTS2, DOCK6, LRCH3, DOCK7, LRCH1
Complex 13572.1: PDE6D, UBL3, ARL3, RAB28, RPGR, TBC1D10A, INPP5E, FBXO10
Complex 13573.1: HBG1, CPEB4, CPEB2, CPEB3
Complex 13574.1: GNAL, NAP1L4
Complex 13575.1: C6orf47, ADCY8
Complex 13576.1: CALB1, CEBPA, TMF1, RABEP1, GRIPAP1, CCDC183, FOXP1, RABGEF1
Complex 13577.1: JAK2, ABCA8, CST4, CST1, JCHAIN, PIGR, CRH, HBQ1, CST2, P0DTE8, CA6, CST5, LYZ, RCAN2, PLEKHG6, AKNAD1, HBM, C6orf58, HID1, FNBP4, FAM89B, C10orf53, FRMD1, ZNF491, NPB, MUC7, RNF141, CRYGN, ZG16B, BPIFA2, TIMD4, B3GNT5, MUC5B, SPRR3, CRNN
Complex 13578.1: MDM2, ZNF625
Complex 13579.1: MPPE1, CDCP2, EDEM1
Complex 13580.1: PPT1, UQCC4, COX20, GCDH, UQCC2, UQCC1
Complex 13581.1: H2BW1, FAM9A, NAP1L3, PLCD4, NAP1L2
Complex 13582.1: ERBB2, FLT4
Complex 13583.1: TICAM1, DIS3L2, RTP3
Complex 13584.1: PIWIL4, PIWIL1, TDRKH
Complex 13585.1: RAMP1, P2RX1, PPP1R14B, GOLPH3L, GOLPH3
Complex 13586.1: UBE2K, IL23R, Q6ZMK1, AIF1L, SH3BGRL2, TIMM9
Complex 13587.1: CTRL, ZMYM1, CACYBP
Complex 13588.1: HDGF, EGFL6, NUCKS1
Complex 13589.1: GLRA3, GABRB3, GABRB2, GABRA6
Complex 13590.1: IL23R, AIF1L, SH3BGRL2
Complex 13591.1: GSTA4, GSTA1, GSTA2, STARD6, GSTA3, GSTA5
Complex 13592.1: IMPA2, CHP2, AIRE, NPPA, CTSH, ASAH1, ZIC1, Q5VST9, PM20D1, GDPD3, NFAM1, SDR9C7, KCNJ15, NT5C1A
Complex 13593.1: CHCHD2P9, TNFRSF13B, TNFSF12, RNASEH1, CLEC3A, CLPX, SCAF4, HOXA9, GNAL, NHLH2, C1QBP, LBR, RBM26, RNF220, Q66K41, BNC2, BHLHA15, FBXO33, RBM23, CCDC71L, ZNF579, BHLHE23, CMAS, PHF10, CACTIN, CHCHD10, MBD6, ZFP91, FIZ1, BAG1, RSRP1, LSM14B, STEEP1, YY1AP1, SP140L, GPATCH2L, RBM27, MAGED2, FAF1, POLDIP2, KLF13, CHCHD2
Complex 13594.1: S100A9, KRT23
Complex 13595.1: LIPT2, SEMA3D, WNT11, FRRS1, SERPINI1, ST14
Complex 13596.1: CD68, CD276
Complex 13597.1: TSPAN1, SLIT1, HTR1B, GALNT3, NAPEPLD, SYNE2, CLEC4M, CD209, TMCC3, SNX13, RFNG
Complex 13598.1: DDX60L, CRYBG2, NEIL3, C12orf57, ARHGEF10L
Complex 13599.1: KLHDC4, CROT
Complex 13600.1: EIF3D, P02810, TUSC1
Complex 13601.1: SOCS2, SOCS7, SOCS6, SOCS5, ARIH2, RAB40AL, RAB40B, LRRC41, ELOC, ELOB, TNNI3K, LRRC28, SOCS4, RAB40A, ASB13, CUL5, PCMTD1, RAB40C, SPSB2, ISCA1, ASB8, TULP4, CISH, PCMTD2, WSB2, RNF7, ASB3, ASB1, WSB1
Complex 13602.1: CCDC60, UPF3B, UPF2
